Caption: Model of the ERO1α-PDI pathway sustaining oxidative protein folding. The ERO1α-PDI catalytic cycle proceeds in the following order of events. (i) Reduced PDI binds ERO1α through the specific interaction between the hydrophobic pocket in the PDI b′-domain and the protruding β-hairpin of ERO1α such that the redox active site of the PDI a′-domain is preferentially oxidized by ERO1α. (ii) Once oxidized, PDI converts to the conformation with a more exposed hydrophobic pocket through the conformational change of the x-linker region and the subsequent relocation of the a′-domain relative to the b′-domain. Oxidized PDI has lower affinity for ERO1α than for unfolded substrate proteins. (iii) Consequently, an unfolded protein displaces ERO1α, and undergoes PDI-catalyzed oxidation. (iv) If correctly folded, the protein dissociates from reduced PDI, which can reenter into step (i) for oxidation by ERO1α. Should a non-native disulfide be inserted into the substrate, reduced PDI or other PDI family member proteins could act as an isomerase.
Paper: Molecular Bases of Cyclic and Specific Disulfide Interchange between Human ERO1α Protein and Protein-disulfide Isomerase (PDI). Shoji Masui, et al. J Biol Chem. 2011 May 6;286(18):16261-16271. PMC3091233, F7
Pathway figure: Model of the ERO1Alpha-PDI pathway sustaining oxidative protein folding
